EC 3.4.21.89: Signal peptidase I (BRENDA) (part 6 of 8)
Reaction: Cleavage of hydrophobic, N-terminal signal or leader sequences

Source tissue:
- Huh-7.5.1 cell; Homo sapiens [Pene 2009]
- BHK-21 cell; Mesocricetus auratus [Vauloup-Fellous 2006]
- breast tumor cell; Mus musculus [Byun 2010]
- HC-11 cell (normal mouse mammary cell line); Mus musculus [Byun 2010]
- leaf; Arabidopsis thaliana [Shipman 2009, Shipman-Roston 2010, Endow 2015]
- meristem; Arabidopsis thaliana [Shipman 2009]
- oviduct; Gallus gallus [Muller 1992, Newsome 1992]
- oviduct (tubular gland); Gallus gallus [Lively 1994]
- pancreas; Canis lupus familiaris [Lively 1994, Muller 1992]
- seedling; Arabidopsis thaliana [Inoue 2005, Shipman 2009]

Post-translational modification:
- chaperone-assisted post-translational transport of plastidic type I signal peptidase 1, mechanism of Plsp1 transport, overview; Arabidopsis thaliana [Endow 2015]
- glycoprotein; Streptococcus pneumoniae [Zheng 2002]
- glycoprotein (all known eukaryotic signal peptidase complexes contain a glycoprotein subunit); Gallus gallus, Saccharomyces cerevisiae, Rana sp., Caenorhabditis elegans [Dalbey 1997]
- glycoprotein (the 23000 MW subunit of the chicken enzyme complex is a glycoprotein); Gallus gallus, Canis lupus familiaris [Lively 1994, Newsome 1992]
- proteolytic modification (enzyme Plsp1 is encoded as a larger precursor (prPlsp1) in the nuclear genome, prPlsp1 carries an N-terminal extension. This transit peptide the N-terminal extension of Plsp1 is necessary for import and also sufficient for targeting a passenger protein, citrine, to the chloroplast stroma. It is cleaved after residue 67); Arabidopsis thaliana [Endow 2015]

Variants:
- a truncated derivative of SpsB, which is nine amino acids longer at the N-terminus compared to the self-cleavage product, retains activity; Staphylococcus aureus [Rao 2009]
- a truncated protein without the N-terminal 54 residues and putative transmembrane domain, exhibits high peptidase activity, and is used as the wild-type protein; Thermococcus kodakarensis [Matsumi 2006]
- construction of a N-terminally truncated enzyme lacking amino acids 1-134 and a full-length mature form containing the trans-membrane domain but lacking the transit peptide. N-terminally truncated variant shows very poor activity with PsbO substrate; Arabidopsis thaliana [Midorikawa 2014]
- construction of a null mutant of SPase I is not possible, suggesting that SPase I is an essential gene for parasite survival. The obtained heterozygote mutant by disrupting one allele of SPase I show significantly reduced level of infectivity in bone marrow-derived macrophages. The heterozygote mutants are unable to cause cutaneous lesion in susceptible BALB/c mice. Comparison of in vivo infectivity potential of DELTAspase::NEO/SPase heterozygote mutant and wild-type parasites, overview; Leishmania major [Taheri 2010]
- disruption of PLSP1 expression by a T-DNA insertion causes a seedling lethal phenotype in which development of internal membranes was severely retarded in cotyledon plastids. Construction of a plsp1-null mutant. Plastids that lack Plsp1 accumulate vesicles of variable sizes in the stroma, and they cause a reduction in accumulation of thylakoid proteins and that Plsp1 is involved in maturation of two additional lumenal proteins, OE23 and plastocyanin. OE33 associates with the stromal vesicles of the mutant plastids. Accumulation of improperly processed forms of Toc75 in the plastid envelope does not disrupt normal plant development, presence of posttranscriptional suppression of thylakoid protein accumulation in plsp1-1 plants, phenotype, overview; Arabidopsis thaliana [Shipman-Roston 2010]
- expression of a soluble form of signal peptidase, which lacks the two transmembrane domains, SPase I DELTA2-75; Escherichia coli [De Bona 2011]
- generation of Staphylococcus aureus bacteria lacking the SPase I SpsB, KIM6+ phoP knockout strain; Staphylococcus aureus [Hazenbos 2017]
- generation of a DELTA2-76 truncated enzyme mutant by deletion. The mutant is soluble and lacks both N-terminal transmembrane domains; Escherichia coli [Musik 2019]
- generation of the biofilm mutant, DELTASSA_0351, that is deficient in type I signal peptidase (SPase). Although the growth curve of the DSSA_0351 mutant shows no significant difference from that of the wild-type strain SK36, biofilm assays using both microtitre plate assay and confocal laser scanning microscopy (CLSM) confirmed a sharp reduction in biofilm formation in the mutant compared to the wild-type strain and the paralogous mutant DSSA_0849. Evaluation of the functional impact of SPase on biofilm formation, transcriptome analysis compared to wild-type, overview. The growth rates of the wild-type, DSSA_0849 and DSSA_0351 strains are not significantly different. Proteomic analysis of mutant strain DELTASSA_0351, list of transcripts that are differentially regulated in DELTASSA_0351; Streptococcus sanguinis [Aynapudi 2017]
- inactivation of sipM by targeted gene disruption cannot be achieved, indicating its essential role for cell viability; Priestia megaterium [Nahrstedt 2004]
- using a heterologous system, targeting of Arabidopsis thaliana Plsp1 to pea chloroplasts/chloroplast membranes is performed; Arabidopsis thaliana [Endow 2015]
- variant DELTA2-75 is a soluble form of signal peptidase, which lacks the two transmembrane domains; Escherichia coli [De Bona 2011]
- C51A (Lbpro mutant, site-directed mutagenesis); Foot-and-mouth disease virus [Guarne 2000]
- C51A/C133S (Lbpro-double mutant, site-directed mutagenesis); Foot-and-mouth disease virus [Guarne 2000]
- D142E (10% of wild-type activity); Escherichia coli [Karla 2005]
- D142I (as active as wild-type enzyme); Escherichia coli [Karla 2005]
- D187A (no catalytic activity); Haloferax volcanii [Fink-Lavi 2007]
- D187N (no catalytic activity); Haloferax volcanii [Fink-Lavi 2007]
- D215A (Vmax is 1.8fold lower than wild-type value, kcat is 1.8 fold lower than wild-type enzyme); Thermococcus kodakarensis [Matsumi 2006]
- D273A (site directed scanning mutagenesis); Escherichia coli [Klenotic 2000]
- D273A/R146A (site directed scanning mutagenesis); Escherichia coli [Klenotic 2000]
- D273A/R146A/T94V (site directed scanning mutagenesis); Escherichia coli [Klenotic 2000]
- D273N (site directed scanning mutagenesis); Escherichia coli [Klenotic 2000]
- D277A (Vmax is 1.6fold higher than wild-type value, kcat is 1.6fold higher than wild-type enzyme); Thermococcus kodakarensis [Matsumi 2006]
- D280A (site directed scanning mutagenesis); Escherichia coli [Klenotic 2000]
- D280E (site directed scanning mutagenesis); Escherichia coli [Klenotic 2000]
- E226A (Vmax is 1.35fold higher than wild-type value, kcat is 1.3fold higher than wild-type enzyme); Thermococcus kodakarensis [Matsumi 2006]
- E227A (Vmax is is nearly identical to wild-type value, kcat nearly identical to wild-type enzyme); Thermococcus kodakarensis [Matsumi 2006]
- F84A (50% of wild-type activity); Escherichia coli [Karla 2005]
- F84W (10% of wild-type activity); Escherichia coli [Karla 2005]
- G272A (site directed scanning mutagenesis); Escherichia coli [Klenotic 2000]
- G278A (site directed scanning mutagenesis); Escherichia coli [Klenotic 2000]
- G285A (site directed scanning mutagenesis); Escherichia coli [Klenotic 2000]
- G89A (as active as wild-type enzyme); Escherichia coli [Karla 2005]
- H191A (Vmax is 1.84fold lower than wild-type value, kcat is 1.9fold lower than wild-type enzyme); Thermococcus kodakarensis [Matsumi 2006]
- I130A (as active as wild-type enzyme); Escherichia coli [Karla 2005]
- I144A (50% of wild-type activity); Escherichia coli [Karla 2005]
- I144A/I86A (0.1% of wild-type activity); Escherichia coli [Karla 2005]
- I144C (50% of wild-type activity, mutant enzyme cleaves at multiple sites); Escherichia coli [Karla 2005]
- I144S (10% of wild-type activity); Escherichia coli [Karla 2005]
- I86A (0.5% of wild-type activity); Escherichia coli [Karla 2005]
- I86A/I144A (mutant enzyme is able to cleave after Phe at the -1 residue); Escherichia coli [Karla 2005]
- K115A (mutant is as active as the native enzyme); Haloferax volcanii [Fink-Lavi 2007]
- K150A (Vmax is 1.5fold higher than wild-type value, kcat is 1.4fold higher than wild-type enzyme); Thermococcus kodakarensis [Matsumi 2006]
- K174A (mutation is lethal); Mycobacterium tuberculosis [Ollinger 2012]
- K209A (Vmax is 1.7fold lower than wild-type value, kcat is 1.8fold lower than wild-type enzyme); Thermococcus kodakarensis [Matsumi 2006]
- K76A (signal peptidase I, site-directed mutagenesis); Streptococcus pneumoniae [Peng 2001]
- K79A (mutant is as active as the native enzyme); Haloferax volcanii [Fink-Lavi 2007]
- L95A (10% of wild-type activity); Escherichia coli [Karla 2005]
- L95R (no activity); Escherichia coli [Karla 2005]
- M91A (5% of wild-type activity); Escherichia coli [Karla 2005]
- N274A (site directed scanning mutagenesis); Escherichia coli [Klenotic 2000]
- N277A (site directed scanning mutagenesis); Escherichia coli [Klenotic 2000]
- N277D (site directed scanning mutagenesis); Escherichia coli [Klenotic 2000]
- P91S (construction of LepB(P91S) mutant strain DBS600 via allelic exchange and site-directed mutagenesis to introduce the point mutation. The mutant can be complemented by expression of wild-type SPase from Yersinia pestis or Escherichia coli); Yersinia pestis [Steed 2015]
- R146A (site directed scanning mutagenesis); Escherichia coli [Klenotic 2000]
- R146M (site directed scanning mutagenesis); Escherichia coli [Klenotic 2000]
- R221A (Vmax is 7.8fold lower than wild-type value, kcat is 8fold lower than wild-type enzyme); Thermococcus kodakarensis [Matsumi 2006]
- R222A (kcat is about 5.5fold smaller than the wild-type value, Km-is almost identical to wild-type value. Thermostability is significantly lower compared to the wild-type enzyme); Escherichia coli [Kim 2004]
- R222K (kcat is about 5.5fold smaller than the wild-type value, Km-is almost identical to wild-type value. Thermostability is significantly lower compared to the wild-type enzyme); Escherichia coli [Kim 2004]
- R250A (Vmax is 1.5fold higher than wild-type value, kcat is 1.4fold higher than wild-type enzyme); Thermococcus kodakarensis [Matsumi 2006]
- R282M (site directed scanning mutagenesis); Escherichia coli [Klenotic 2000]
- R315A (kcat is about 5.5fold smaller than the wild-type value, Km-is almost identical to wild-type value. Thermostability is significantly lower compared to the wild-type enzyme); Escherichia coli [Kim 2004]
- R318A (kcat is about 5.5fold smaller than the wild-type value, Km-is almost identical to wild-type value); Escherichia coli [Kim 2004]
- R318K (kcat is about 5.5fold smaller than the wild-type value, Km-is almost identical to wild-type value. Thermostability is significantly lower compared to the wild-type enzyme); Escherichia coli [Kim 2004]
- R77A (kcat is about 5.5fold smaller than the wild-type value, Km-is almost identical to wild-type value); Escherichia coli [Kim 2004]
- R77K (kcat is about 5.5fold smaller than the wild-type value, Km-is almost identical to wild-type value); Escherichia coli [Kim 2004]
- S128A (Vmax is 6.9 fold higher than wild-type value, kcat is 6.2fold higher than wild-type enzyme); Thermococcus kodakarensis [Matsumi 2006]
- S142A (very poor activity with PsbO substrate); Arabidopsis thaliana [Midorikawa 2014]
- S184A (Vmax is 4fold lower than wild-type value, kcat is 4fold lower than wild-type enzyme); Thermococcus kodakarensis [Matsumi 2006]
- S36A (inactive); Staphylococcus aureus [Ting 2015]
- S38A (signal peptidase I, site-directed mutagenesis); Streptococcus pneumoniae [Peng 2001]
- S94A (mutation is lethal); Mycobacterium tuberculosis [Ollinger 2012]
- S96A (mutation is lethal); Mycobacterium tuberculosis [Ollinger 2012]
- T94V (site directed scanning mutagenesis); Escherichia coli [Klenotic 2000]
- T94V/R146A (site directed scanning mutagenesis); Escherichia coli [Klenotic 2000]
- V132A (1% of wild-type activity); Escherichia coli [Karla 2005]
- V132I (as active as wild-type enzyme); Escherichia coli [Karla 2005]
- W261F/W284F/W300F mutant based on deletion mutant DELTA2-75. Mutant contains one remaining Trp residue and is able to insert into lipids; Escherichia coli [Bhanu 2014]
- W261F/W284F/W310F mutant based on deletion mutant DELTA2-75. Mutant contains one remaining Trp residue and is able to insert into lipids; Escherichia coli [Bhanu 2014]
- W261F/W300F/W310F mutant based on deletion mutant DELTA2-75. Mutant contains one remaining Trp residue, its solvent accesibilities are modified in the presence of signal peptide; Escherichia coli [Bhanu 2014]
- W284F/W300F/W310F mutant based on deletion mutant DELTA2-75. Mutant contains one remaining Trp residue, its solvent accesibilities are modified in the presence of signal peptide; Escherichia coli [Bhanu 2014]
- Y143A (10% of wild-type activity); Escherichia coli [Karla 2005]
- Y143W (as active as wild-type enzyme); Escherichia coli [Karla 2005]
- Y165A (Vmax is 2.3fold higher than wild-type value, kcat is 2.3fold higher than wild-type enzyme); Thermococcus kodakarensis [Matsumi 2006]

Subunits:
- 1 * 18000 + 1 * 20000 + 1 * 25000 + 1 * 13000 (the association of the 13000 MW protein with the enzymatic activity is tentative), yeast, SDS-PAGE; Escherichia coli, Saccharomyces cerevisiae [Muller 1992]
- x * 20067, calculated; Pseudomonas aeruginosa [Waite 2012]
- x * 32103, calculated; Pseudomonas aeruginosa [Waite 2012]
- x * 37000, SDS-PAGE; Escherichia coli [Wolfe 1982]
- x * 37000, calculated from sequence; Plasmodium knowlesi [Sharma 2005]
- x * 37000, wild-type and mutant enzymes, SDS-PAGE; Escherichia coli [Kim 2004]
- x * 41000, calculated from sequence; Plasmodium yoelii [Sharma 2005]
- x * 42000, calculated from sequence; Plasmodium falciparum [Sharma 2005]
- dimer (1 * 22000-23000 + 1 * 19000, chicken, SDS-PAGE); Gallus gallus, Rattus norvegicus, Saccharomyces cerevisiae, Neurospora crassa [Lively 1994, Muller 1992]
- dimer (1 * 23000 + 1 * 19000, gp23 and p19); Gallus gallus, Escherichia coli [Cioffi 1989, Suciu 1997, Dalbey 1997]
- dimer (1 * 51000 + 1 * 48000, yeast, SDS-PAGE); Gallus gallus, Rattus norvegicus, Saccharomyces cerevisiae, Neurospora crassa [Muller 1992]
- dimer (1 * 52000 + 1 * 55000, SDS-PAGE); Gallus gallus, Rattus norvegicus, Saccharomyces cerevisiae, Neurospora crassa [Muller 1992]
- dimer (1 * 57000 + 1 * 52000, Neurospora crassa, SDS-PAGE); Gallus gallus, Rattus norvegicus, Saccharomyces cerevisiae, Neurospora crassa [Muller 1992]
- dimer (2 subunits, Imp1p and Imp2p, Saccharomyces cerevisiae); Saccharomyces cerevisiae [Nunnari 1993]
- monomer (1 * 30000, SDS-PAGE); Pseudomonas aeruginosa [Engel 1998]
- monomer (1 * 36000); Escherichia coli [Tschantz 1994]
- monomer (1 * 37000, SDS-PAGE); Escherichia coli [Wolfe 1983]
- pentamer (1 * 25000 + 1 * 22000-23000 (a glycoprotein) + 1 * 21000 + 1 * 18000 + 1 * 12000, dog, SDS-PAGE); Canis lupus familiaris [Lively 1994, Muller 1992]
- pentamer (1 * 25000 + 1 * 22000-23000 + 21000 + 18000 + 12000, subunits are named SP25, SP22/23, SPC21, SPC18, and SPC12, SDS-PAGE); Canis lupus familiaris [Dalbey 1997]
- tetramer; Escherichia coli [Ichihara 1986, Dalbey 1997]
- tetramer (1 * 13000 + 1 * 18000 + 1 * 20000 + 1 * 25000); Saccharomyces cerevisiae [Dalbey 1997]

Molecular weight:
- 12000 Da (1 * 25000 + 1 * 22000-23000 (a glycoprotein) + 1 * 21000 + 1 * 18000 + 1 * 12000, dog, SDS-PAGE); Canis lupus familiaris [Lively 1994, Muller 1992]
- 13000 Da (1 * 13000 + 1 * 18000 + 1 * 20000 + 1 * 25000); Saccharomyces cerevisiae [Dalbey 1997]
- 13000 Da (1 * 18000 + 1 * 20000 + 1 * 25000 + 1 * 13000 (the association of the 13000 MW protein with the enzymatic activity is tentative), yeast, SDS-PAGE); Escherichia coli, Saccharomyces cerevisiae [Muller 1992]
- 18000 Da (1 * 13000 + 1 * 18000 + 1 * 20000 + 1 * 25000); Saccharomyces cerevisiae [Dalbey 1997]
- 18000 Da (1 * 18000 + 1 * 20000 + 1 * 25000 + 1 * 13000 (the association of the 13000 MW protein with the enzymatic activity is tentative), yeast, SDS-PAGE); Escherichia coli, Saccharomyces cerevisiae [Muller 1992]
- 18000 Da (1 * 25000 + 1 * 22000-23000 (a glycoprotein) + 1 * 21000 + 1 * 18000 + 1 * 12000, dog, SDS-PAGE); Canis lupus familiaris [Lively 1994, Muller 1992]
- 19000 Da (1 * 22000-23000 + 1 * 19000, chicken, SDS-PAGE); Gallus gallus, Rattus norvegicus, Saccharomyces cerevisiae, Neurospora crassa [Lively 1994, Muller 1992]
- 19000 Da (1 * 23000 + 1 * 19000, gp23 and p19); Gallus gallus, Escherichia coli [Cioffi 1989, Suciu 1997, Dalbey 1997]
- 20000 Da (1 * 13000 + 1 * 18000 + 1 * 20000 + 1 * 25000); Saccharomyces cerevisiae [Dalbey 1997]
- 20000 Da (1 * 18000 + 1 * 20000 + 1 * 25000 + 1 * 13000 (the association of the 13000 MW protein with the enzymatic activity is tentative), yeast, SDS-PAGE); Escherichia coli, Saccharomyces cerevisiae [Muller 1992]
- 20067 Da (x * 20067, calculated); Pseudomonas aeruginosa [Waite 2012]
- 21000 Da (1 * 25000 + 1 * 22000-23000 (a glycoprotein) + 1 * 21000 + 1 * 18000 + 1 * 12000, dog, SDS-PAGE); Canis lupus familiaris [Lively 1994, Muller 1992]
- 21000 Da (deduced from DNA sequence); Staphylococcus aureus, Bacillus subtilis, Bacillus licheniformis, Bacillus amyloliquefaciens, [Bacillus] caldolyticus [Dalbey 1997]
- 21500 Da (his-tagged version, overexpressed in Escherichia coli, Western blotting); Methanococcus voltae [Ng 2003]
- 22000 Da (deduced from DNA sequence); Phormidium laminosum [Dalbey 1997]
- 23000 Da (1 * 23000 + 1 * 19000, gp23 and p19); Gallus gallus, Escherichia coli [Cioffi 1989, Suciu 1997, Dalbey 1997]
- 24000 Da; Methanocaldococcus jannaschii [Dalbey 1997]
- 24600 Da (deduced from DNA sequence); Methanococcus voltae [Ng 2003]
- 25000 Da (1 * 13000 + 1 * 18000 + 1 * 20000 + 1 * 25000); Saccharomyces cerevisiae [Dalbey 1997]
- 25000 Da (1 * 18000 + 1 * 20000 + 1 * 25000 + 1 * 13000 (the association of the 13000 MW protein with the enzymatic activity is tentative), yeast, SDS-PAGE); Escherichia coli, Saccharomyces cerevisiae [Muller 1992]
- 25000 Da (1 * 25000 + 1 * 22000-23000 (a glycoprotein) + 1 * 21000 + 1 * 18000 + 1 * 12000, dog, SDS-PAGE); Canis lupus familiaris [Lively 1994, Muller 1992]
- 25000 Da (1 * 25000 + 1 * 22000-23000 + 21000 + 18000 + 12000, subunits are named SP25, SP22/23, SPC21, SPC18, and SPC12, SDS-PAGE); Canis lupus familiaris [Dalbey 1997]
- 26000 Da; Pseudomonas aeruginosa [Engel 1998]
- 26380 Da (mass spectrometry); Pseudomonas aeruginosa [Engel 1998]
- 268000 Da (protease IV, gel filtration); Escherichia coli [Ichihara 1986]
- 27910 Da (E. coli, detergent-free DELTA2-75 mutant protein lacking the two N-terminal transmembrane spanning and the cytoplasmic domains, calculation from amino acid sequence); Escherichia coli [Kuo 1993]
- 27950 Da (E. coli detergent-free DELTA2-75 mutant protein lacking the two N-terminal transmembrane spanning and the cytoplasmic domains, electrospray ionization mass spectrometry); Escherichia coli [Kuo 1993]
- 27950 Da (deduced from amino acid sequence); Escherichia coli [Paetzel 1998]
- 30000 Da (gel filtration, SDS-PAGE); Pseudomonas aeruginosa [Engel 1998]
- 32000 Da (active monomer, SDS-PAGE); Pseudomonas fluorescens [Dalbey 1992]
- 32000 Da (deduced from DNA sequence); Mycobacterium tuberculosis [Dalbey 1997]
- 32103 Da (x * 32103, calculated); Pseudomonas aeruginosa [Waite 2012]
- 35000 Da (SDS-PAGE); Escherichia coli [Stein 2000]
- 36000 Da (1 * 36000); Escherichia coli [Tschantz 1994]
- 36000 Da (active monomer, SDS-PAGE); Salmonella enterica subsp. enterica serovar Typhimurium [Dalbey 1992]
- 37000 Da (1 * 37000, SDS-PAGE); Escherichia coli [Wolfe 1983]
- 37000 Da (active monomer, SDS-PAGE); Escherichia coli [Dalbey 1992]
- 37000 Da (x * 37000, SDS-PAGE); Escherichia coli [Wolfe 1982]
- 37000 Da (x * 37000, calculated from sequence); Plasmodium knowlesi [Sharma 2005]
- 37000 Da (x * 37000, wild-type and mutant enzymes, SDS-PAGE); Escherichia coli [Kim 2004]
- 41000 Da (x * 41000, calculated from sequence); Plasmodium yoelii [Sharma 2005]
- 42000 Da (x * 42000, calculated from sequence); Plasmodium falciparum [Sharma 2005]
- 48000 Da (1 * 51000 + 1 * 48000, yeast, SDS-PAGE); Gallus gallus, Rattus norvegicus, Saccharomyces cerevisiae, Neurospora crassa [Muller 1992]
- 51000 Da (1 * 51000 + 1 * 48000, yeast, SDS-PAGE); Gallus gallus, Rattus norvegicus, Saccharomyces cerevisiae, Neurospora crassa [Muller 1992]
- 52000 Da (1 * 52000 + 1 * 55000, SDS-PAGE); Gallus gallus, Rattus norvegicus, Saccharomyces cerevisiae, Neurospora crassa [Muller 1992]
- 52000 Da (1 * 57000 + 1 * 52000, Neurospora crassa, SDS-PAGE); Gallus gallus, Rattus norvegicus, Saccharomyces cerevisiae, Neurospora crassa [Muller 1992]
- 55000 Da (1 * 52000 + 1 * 55000, SDS-PAGE); Gallus gallus, Rattus norvegicus, Saccharomyces cerevisiae, Neurospora crassa [Muller 1992]
- 57000 Da (1 * 57000 + 1 * 52000, Neurospora crassa, SDS-PAGE); Gallus gallus, Rattus norvegicus, Saccharomyces cerevisiae, Neurospora crassa [Muller 1992]
- 60000 Da (recombinant fusion protein MBP-SipS-P2); Escherichia coli, Bacillus subtilis [Carlos 2000]
- 63000 Da (recombinant fusion protein MBP-SipS); Escherichia coli, Bacillus subtilis [Carlos 2000]
- 640000 Da (protease IV, determined in presence of Triton X-100); Escherichia coli [Ichihara 1986]
- 67000 Da (SDS-PAGE); Escherichia coli [Ichihara 1986]
- 67240 Da (hypothetical polypeptide sequence deduced from the DNA sequence); Escherichia coli [Ichihara 1986]

References:
[Tschantz 1994] Tschantz, W.R.; Dalbey, R.E. Bacterial leader peptidase 1 (1994), Methods Enzymol., 244, 285-301.
[Lively 1994] Lively, M.O.; Newsome, A.L.; Nusier, M. Eukaryote microsomal signal peptidases (1994), Methods Enzymol., 244, 301-314.
[Nunnari 1993] Nunnari, J.; Fox, T.D.; Walter, P. A mitochondrial protease with two catalytic subunits of nonoverlapping specificities (1993), Science, 262, 1997-2004.
[Wolfe 1983] Wolfe, P.B.; Zwizinski, C.; Wickner, W. Purification and characterization of leader peptidase from Escherichia coli (1983), Methods Enzymol., 97, 40-46.
[Dalbey 1992] Dalbey, R.E.; von Heijne, G. Signal peptidases in prokaryotes and eukaryotes--a new protease family [published erratum appears in Trends Biochem Sci 1993 Jan;18(1):25] (1992), Trends Biochem. Sci., 17, 474-478.
[Muller 1992] Muller, M. Proteolysis in protein import and export: signal peptide processing in eu- and prokaryotes (1992), Experientia, 48, 118-129.
[Newsome 1992] Newsome, A.L.; McLean, J.W.; Lively, M.O. Molecular cloning of a cDNA encoding the glycoprotein of hen oviduct microsomal signal peptidase (1992), Biochem. J., 282, 447-452.
[Kuo 1993] Kuo, D.W.; Chan, H.K.; Wilson, C.J.; Griffin, P.R.; Williams, H.; Knight, W.B. Escherichia coli leader peptidase: production of an active form lacking a requirement for detergent and development of peptide substrates (1993), Arch. Biochem. Biophys., 303, 274-280.
[Wolfe 1982] Wolfe, P.B.; Silver, P.; Wickner, W. The isolation of homogeneous leader peptidase from a strain of Escherichia coli which overproduces the enzyme (1982), J. Biol. Chem., 257, 7898-7902.
[Guarne 2000] Guarne, A.; Hampoelz, B.; Glaser, W.; Carpena, X.; Torma, J.; Fita, I.; Skern, T. Structural and biochemical features distinguish the foot-and-mouth disease virus leader proteinase from other papain-like enzymes (2000), J. Mol. Biol., 302, 1227-1240.
[Stein 2000] Stein, R.L.; Barbosa, M.D.F.S.; Bruckner, R. Kinetic and mechanistic studies of signal peptidase I from Escherichia coli (2000), Biochemistry, 39, 7973-7983.
[Zheng 2002] Zheng, F.; Angleton, E.L.; Lu, J.; Peng, S.B. In vitro and in vivo self-cleavage of Streptococcus pneumoniae signal peptidase I (2002), Eur. J. Biochem., 269, 3969-3977.
[Peng 2001] Peng, S.B.; Wang, L.; Moomaw, J.; Peery, R.B.; Sun, P.M.; Johnson, R.B.; Lu, J.; Treadway, P Skatrud, P.L.; Wang, Q.M.: Biochemical characterization of signal peptidase I from gram-positive Streptococcus pneumoniae (2001), J. Bacteriol., 183, 621-627.
[Ng 2003] Ng, S.Y.M.; Jarrell, K.F. Cloning and characterization of archael type I signal peptidase from Methanococcus voltae (2003), J. Bacteriol., 185, 5936-5942.
[Ichihara 1986] Ichihara, S.; Suzuki, T.; Suzuki, M.; Mizushima, S. Molecular cloning and sequencing of the sppA gene and characterization of the encoded protease IV, a signal peptide peptidase, of Escherichia coli (1986), J. Biol. Chem., 261, 9405-9411.
[Cioffi 1989] Cioffi, J.A.; Allen, K.L.; Lively, M.O.; Kemper, B. Parallel effects of signal peptide hydrophobic core modifications on co-translational translocation and post-translational cleavage by purified signal peptidase (1989), J. Biol. Chem., 264, 15052-15058.
[Engel 1998] Engel, L.S.; Hill, J.M.; Caballero, A.R.; Green, L.C.; O'Callaghan, R.J. Protease IV, a unique extracellular protease and virulence factor from Pseudomonas aeruginosa (1998), J. Biol. Chem., 273, 16792-16797.
[Carlos 2000] Carlos, J.L.; Paetzel, M.; Brubaker, G.; Karla, A.; Ashwell, C.M.; Lively, M.O.; Cao, G.; Bullinger, P.; Dalbey, R.E. The role of the membrane-spanning domain of type I signal peptidases in substrate cleavage site selection (2000), J. Biol. Chem., 275, 38813-38822.
[Klenotic 2000] Klenotic, P.A; Carlos, J.L.; Samuelson, J.C.; Schuenemann, T.A.; Tschantz, W.R.; Paetzel, M.; Strynadka, N.C.J.; Dalbey, R.E. The role of the conserved box E residues in the active site of the Escherichia coli type I signal peptidase (2000), J. Biol. Chem., 275, 6490-6498.
[Paetzel 1998] Paetzel, M.; Dalbey, R.E.; Strynadka, N.C.J. Crystal structures of a bacterial signal peptidase in complex with a beta-lactam inhibitor (1998), Nature, 396, 186-190.
[Suciu 1997] Suciu, D.; Chatterjee, S.; Inouye, M. Catalytic efficiency of signal peptidase I of Escherichia coli is comparable to that of members of the serine protease family (1997), Protein Eng., 10, 1057-1060.
[Dalbey 1997] Dalbey, R.E.; Lively, M.O.; Bron,S.; Van Diijl, J.M. The chemistry and enzymology of the type I signal peptidases (1997), Protein Sci., 6, 1129-1138.
[Kim 2004] Kim, Y.T.; Kurita, R.; Kojima, M.; Nishii, W.; Tanokura, M.; Muramatsu, T.; Ito, H.; Takahashi, K. Identification of arginine residues important for the activity of Escherichia coli signal peptidase I (2004), Biol. Chem., 385, 381-388.
[Vauloup-Fellous 2006] Vauloup-Fellous, C.; Pene, V.; Garaud-Aunis, J.; Harper, F.; Bardin, S.; Suire, Y.; Pichard, E.; Schmitt, A.; Sogni, P.; Pierron, G.; Briand, P.; Rosenberg, A.R. Signal peptide peptidase-catalyzed cleavage of hepatitis C virus core protein is dispensable for virus budding, but destabilizes the viral capsid (2006), J. Biol. Chem., 22, 27679-27692.
[Karla 2005] Karla, A.; Lively, M.O.; Paetzel, M.; Dalbey, R. The identification of residues that control signal peptidase cleavage fidelity and substrate specificity (2005), J. Biol. Chem., 280, 6731-6741.
[Matsumi 2006] Matsumi, R.; Atomi, H.; Imanaka, T. Identification of the amino acid residues essential for proteolytic activity in an archaeal signal peptide peptidase (2006), J. Biol. Chem., 281, 10533-10539.
[Sharma 2005] Sharma, S.; Pradhan, A.; Chauhan, V.S.; Tuteja, R. Isolation and characterization of type I signal peptidase of different malaria parasites (2005), J. Biomed. Biotechnol., 2005, 301-309.
[Inoue 2005] Inoue, K.; Baldwin, A.J.; Shipman, R.L.; Matsui, K.; Theg, S.M.; Ohme-Takagi, M. Complete maturation of the plastid protein translocation channel requires a type I signal peptidase (2005), J. Cell Biol., 171, 425-430.
[Nahrstedt 2004] Nahrstedt, H.; Wittchen, K.; Rachman, M.A.; Meinhardt, F. Identification and functional characterization of a type I signal peptidase gene of Bacillus megaterium DSM319 (2004), Appl. Microbiol. Biotechnol., 64, 243-249.
[Shipman 2009] Shipman, R.L.; Inoue, K. Suborganellar localization of plastidic type I signal peptidase 1 depends on chloroplast development (2009), FEBS Lett., 583, 938-942.
[Pene 2009] Pene, V.; Hernandez, C.; Vauloup-Fellous, C.; Garaud-Aunis, J.; Rosenberg, A.R. Sequential processing of hepatitis C virus core protein by host cell signal peptidase and signal peptide peptidase: a reassessment (2009), J. Viral Hepat., 16, 705-715.
[Taheri 2010] Taheri, T.; Salmanian, A.H.; Gholami, E.; Doustdari, F.; Zahedifard, F.; Rafati, S. Leishmania major: Disruption of signal peptidase type I and its consequences on survival, growth and infectivity (2010), Exp. Parasitol., 126, 135-145.
[Rao 2009] Rao, S.; Bockstael, K.; Nath, S.; Engelborghs, Y.; Anne, J.; Geukens, N. Enzymatic investigation of the Staphylococcus aureus type I signal peptidase SpsB - implications for the search for novel antibiotics (2009), FEBS J., 276, 3222-3234.
[Shipman-Roston 2010] Shipman-Roston, R.L.; Ruppel, N.J.; Damoc, C.; Phinney, B.S.; Inoue, K. The significance of protein maturation by plastidic type I signal peptidase 1 for thylakoid development in Arabidopsis chloroplasts (2010), Plant Physiol., 152, 1297-1308.
[Byun 2010] Byun, H.; Halani, N.; Mertz, J.A.; Ali, A.F.; Lozano, M.M.; Dudley, J.P. Retroviral Rem protein requires processing by signal peptidase and retrotranslocation for nuclear function (2010), Proc. Natl. Acad. Sci. USA, 107, 12287-12292.
[De Bona 2011] De Bona, P.; Deshmukh, L.; Gorbatyuk, V.; Vinogradova, O.; Kendall, D.A. Structural studies of a signal peptide in complex with signal peptidase I cytoplasmic domain: The stabilizing effect of membrane-mimetics on the acquired fold (2011), Proteins, 80, 807-817.
[Fink-Lavi 2007] Fink-Lavi, E.; Eichler, J. Identification of residues essential for the catalytic activity of Sec11b, one of the two type I signal peptidases of Haloferax volcanii (2007), FEMS Microbiol. Lett., 278, 257-260.
[Ting 2015] Ting, Y.; Batot, G.; Baker, E.; Young, P. Expression, purification and crystallization of a membrane-associated, catalytically active type I signal peptidase from Staphylococcus aureus (2015), Acta Crystallogr. Sect. F, 71, 61-65.
[Ollinger 2012] Ollinger, J.; OMalley, T.; Ahn, J.; Odingo, J.; Parish, T. Inhibition of the sole type I signal peptidase of Mycobacterium tuberculosis is bactericidal under replicating and nonreplicating conditions (2012), J. Bacteriol., 194, 2614-2619.
[Waite 2012] Waite, R.D.; Rose, R.S.; Rangarajan, M.; Aduse-Opoku, J.; Hashim, A.; Curtis, M.A. Pseudomonas aeruginosa possesses two putative type I signal peptidases, LepB and PA1303, each with distinct roles in physiology and virulence (2012), J. Bacteriol., 194, 4521-4536.
[Midorikawa 2014] Midorikawa, T.; Endow, J.K.; Dufour, J.; Zhu, J.; Inoue, K. Plastidic type I signal peptidase 1 is a redox-dependent thylakoidal processing peptidase (2014), Plant J., 80, 592-603.
[Bhanu 2014] Bhanu, M.; Kendall, D. Fluorescence spectroscopy of soluble E. coli SPase I DELTA2-75 reveals conformational changes in response to ligand binding (2014), Proteins, 82, 596-606.
[Steed 2015] Steed, D.B.; Liu, J.; Wasbrough, E.; Miller, L.; Halasohoris, S.; Miller, J.; Somerville, B.; Hershfield, J.R.; Romesberg, F.E. Origins of Yersinia pestis sensitivity to the arylomycin antibiotics and the inhibition of type I signal peptidase (2015), Antimicrob. Agents Chemother., 59, 3887-3898 .
[Musik 2019] Musik, J.E.; Zalucki, Y.M.; Day, C.J.; Jennings, M.P. Efficient function of signal peptidase 1 of Escherichia coli is partly determined by residues in the mature N-terminus of exported proteins (2019), Biochim. Biophys. Acta, 1861, 1018-1022 .
[Endow 2015] Endow, J.K.; Singhal, R.; Fernandez, D.E.; Inoue, K. Chaperone-assisted post-translational transport of plastidic type I signal peptidase 1 (2015), J. Biol. Chem., 290, 28778-28791 .
[Hazenbos 2017] Hazenbos, W.L.; Skippington, E.; Tan, M.W. Staphylococcus aureus type I signal peptidase essential or not essential, thats the question (2017), Microb. Cell, 4, 108-111 .
[Aynapudi 2017] Aynapudi, J.; El-Rami, F.; Ge, X.; Stone, V.; Zhu, B.; Kitten, T.; Xu, P. Involvement of signal peptidase I in Streptococcus sanguinis biofilm formation (2017), Microbiology, 163, 1306-1318 .